Ak3 (MGI:MGI:1860835)
Organism: Mus musculus
Type: Gene Ontology causal activity model

Other statements:
- Ak3 (located in mitochondrion (part of brain)) [PMID 14651853]
- Ak3 (located in mitochondrion (part of heart)) [PMID 14651853]
- Ak3 (located in mitochondrion (part of liver)) [PMID 14651853]
- Ak3 (located in mitochondrion (part of metanephros)) [PMID 14651853]
- Ak3 (located in mitochondrion) [PMID 18614015]